Candidate Homo sapiens genes, from OCR of the figure and alias matching: SMAD2, SMAD3, SMAD4, CDH1

Caption: Schematic illustration of a working model for the TGF-β1/SMAD/Snail pathway in modulation of EMT-dependent fibrosis in SGEC. TGF-β1 stimulates epithelial cells by binding and activating transmembrane kinase receptors leading to phosphorylation and activation of Smad2/3. Once activated, pSmad2/3 form heterocomplexes with Smad4, which collectively translocate to the nucleus to mediate signaling events linked to EMT activation. The activation of the transcription factor Snail and induction of EMT markers have, as consequence, the upregulation of the mesenchymal marker Vimentin and the downregulation of the epithelial marker E-cadherin. During the activated EMT program, SGEC exhibit dramatic morphological changes and the gain of mesenchymal properties including increased migratory capacity and contractility. Finally, these mesenchymal cells become myofibroblasts which are responsible for progressive SG fibrosis.
Paper: The TGF-β1 Signaling Pathway as an Attractive Target in the Fibrosis Pathogenesis of Sjögren's Syndrome. Margherita Sisto, et al. Mediators Inflamm. 2018;2018:1965935. PMC6287147, F8
Pathway figure: Schematic illustration of a working model for the TGFB1/SMAD/Snail pathway in modulation of EMT-dependent fibrosis in SGEC
